iBWG_1329: Reactions with no subsystem
Organism: Escherichia coli BW2952
4 reactions and 4 genes.

reaction | equation | compartment | EC | gene rule | PMID
CHOLD: Choline dehydrogenase | Choline + NAD+ → Betaine aldehyde + H+ + NADH | cytosol | 1.1.1.1 | adhE or adhB | -
URFGTT | 2-Octaprenyl-6-methoxy-1,4-benzoquinone + S-Adenosyl-L-methionine → 2-Octaprenyl-3-methyl-6-methoxy-1,4-benzoquinone + S-Adenosyl-L-homocysteine + H+ | cytosol | 2.1.1.163, 2.1.1.201 | BWG_RS19380 | -
AMMQT8_2: S-adenosylmethione:2-demethylmenaquinone methyltransferase | 2-Demethylmenaquinone 8 + S-Adenosyl-L-methionine → S-Adenosyl-L-homocysteine + H+ + Menaquinone 8 | cytosol | - | BWG_RS19380 | -
DMALRED: (S)-Malate:(acceptor) oxidoreductase | FAD + L-Malate → FADH2 + Oxaloacetate | cytosol | 1.1.5.4 | BWG_RS10970 | -

Genes: adhE, adhB, BWG_RS19380, BWG_RS10970